Organism: Mycobacterium tuberculosis (strain ATCC 25618 / H37Rv)

Sub-pathway: spermidine from putrescine
Step 1 of 1: Polyamine aminopropyltransferase, gene speE (Rv2601), UniProt P9WGE5, EC 2.5.1.16
  S-adenosyl 3-(methylsulfanyl)propylamine + putrescine = S-methyl-5'-thioadenosine + spermidine + H(+) [RHEA:12721]
  Location: Cell membrane; Multi-pass membrane protein
  Function: Catalyzes the irreversible transfer of a propylamine group from the amino donor S-adenosylmethioninamine (decarboxy-AdoMet) to putrescine (1,4-diaminobutane) to yield spermidine.
  Evidence for the pathway: by sequence model

Pathway: spermidine biosynthesis (amine and polyamine biosynthesis) in Mycobacterium tuberculosis (strain ATCC 25618 / H37Rv).
